MNXR123708: 14-hydroxylanosterol 14-dehydrogenase

Reaction: 32-oxolanosterol (MNXM6859) + an oxidized flavin (MNXM729100) + 2 H2O (WATER) = 32-hydroxylanosterol (MNXM6860) + a reduced flavin (MNXM728238) + O2 (MNXM735438)
Not balanced or not checked.
Compounds:
- 32-oxolanosterol (MNXM6859; chebi:166681), C30H48O2, charge 0, SMILES CC(C)=CCC[C@@H](C)[C@H]1CC[C@@]2(C=O)C3=C(CC[C@]12C)[C@@]1(C)CC[C@H](O)C(C)(C)[C@@H]1CC3
- an oxidized flavin (MNXM729100; chebi:60531), C12H8N4O2*, charge -1, SMILES [*]N1C2=CC(C)=C(C)C=C2N=C2C(=O)[N-]C(=O)N=C21
- H2O (WATER; mnx:WATER), H2O, charge 0, SMILES [H]O[H]
- 32-hydroxylanosterol (MNXM6860; chebi:166806), C30H50O2, charge 0, SMILES CC(C)=CCC[C@@H](C)[C@H]1CC[C@@]2(CO)C3=C(CC[C@]12C)[C@@]1(C)CC[C@H](O)C(C)(C)[C@@H]1CC3
- a reduced flavin (MNXM728238; chebi:62787), C12H11N4O2*, charge 0, SMILES [*]N1C2=CC(C)=C(C)C=C2NC2=C1NC(=O)NC2=O
- O2 (MNXM735438; chebi:15379), O2, charge 0, SMILES O=O

The same reaction in each source database:
- MetaCyc RXN66-304 (14-hydroxylanosterol 14-dehydrogenase): 30-hydroxylanosterol + a reduced [NADPH-hemoprotein reductase] + dioxygen => 30-oxolanosterol + an oxidized [NADPH-hemoprotein reductase] + 2 H2O
